Regulated entity: SHC1
Type: protein
Organism: Homo sapiens
Identifier: P29353
Protein name: SHC-transforming protein 1

Curated causal relations that act on it:
1. TGFB1 (Transforming growth factor beta-1 proprotein) up-regulates the activity of SHC1 (indirect).
  Evidence (PMID 17673906; Mus musculus, NIH-3T3 cell): We report that upon TGF__ stimulation, the activated TGF__ type I receptor (T_RI) recruits and directly phosphorylates ShcA proteins on tyrosine and serine. This dual phosphorylation results from an intrinsic T_RI tyrosine kinase activity that complements its well_defined serine_threonine kinase function. TGF___induced ShcA phosphorylation induces ShcA association with Grb2 and Sos, thereby initiating the well_characterised pathway linking receptor tyrosine kinases with Erk MAP kinases.
2. CCDC6-RET (fusion protein) up-regulates the activity of SHC1 by binding.
  Evidence (PMID 16946010; Homo sapiens): RET/PTC is tumorigenic in thyroid follicular cells; it transforms thyroid cells in culture and gives rise to thyroid carcinomas in transgenic mice. effects of RET/PTC activation require signaling along the MAPK pathway and, more specifically, the presence of the functional BRAF kinase. all breakpoints in the RET gene occur within intron 11, leaving intact the TK domain of the receptor and enabling the RET/PTC oncoprotein to bind SHC via Y1062 and activate the RAS-RAF-MAPK cascade
3. DDR2 (Discoidin domain-containing receptor 2) up-regulates SHC1 by binding.
  Evidence (PMID 16186108; Homo sapiens): Collectively, our findings are consistent with the following mechanism for src-dependent ddr2 activation and signaling: 1) ligand binding promotes phosphorylation of tyr-740 in the ddr2 activation loop by src;2) tyr-740 phosphorylation stimulates intramolecular autophosphorylation of ddr2;3) ddr2 autophosphorylation generates cytosolic domain phosphotyrosines that promote the formation of ddr2 cytosolic domain-shc signaling complexes.
4. EGFR (Epidermal growth factor receptor) up-regulates the activity of SHC1 by binding.
  Evidence (PMID 11350724; Homo sapiens): Adaptors such as Shc, Grb2, Crk or the recently characterised Dok-R protein (Jones Dumont 1999) show a modular structure containing protein– protein interaction domains and putative phosphorylation sites and act as signalling platforms which extend the receptor's repertoire of activated intracellular pathways.
5. EGFR (Epidermal growth factor receptor) up-regulates SHC1 by binding.
  Evidence (PMID 7518560; Mus musculus, NIH-3T3 cell): Both competition experiments with synthetic phosphopeptides and dephosphorylation protection analysis demonstrated that y-1173 and y-992 are major and minor binding sites, respectively, for shc on the egfr.
6. ELE1-RET (fusion protein) up-regulates the activity of SHC1 by binding.
  Evidence (PMID 16946010; Homo sapiens): RET/PTC is tumorigenic in thyroid follicular cells; it transforms thyroid cells in culture and gives rise to thyroid carcinomas in transgenic mice. effects of RET/PTC activation require signaling along the MAPK pathway and, more specifically, the presence of the functional BRAF kinase. all breakpoints in the RET gene occur within intron 11, leaving intact the TK domain of the receptor and enabling the RET/PTC oncoprotein to bind SHC via Y1062 and activate the RAS-RAF-MAPK cascade
7. EPHA2 (Ephrin type-A receptor 2) up-regulates SHC1 by binding.
  Evidence (PMID 12400011; Homo sapiens): We also show that the interaction of epha2 with grb2 is indirect and mediated by shc and that this complex is necessary for epha2-mediated activation of erk kinases.
8. ERBB2 (Receptor tyrosine-protein kinase erbB-2) up-regulates SHC1 by binding.
  Evidence (PMID 10085134; Homo sapiens): Shc interacts with and is an excellent substrate for erbb2 and appears to play an important role in mitogenic signaling through this receptor tyrosine kinase
9. IGF1R (Insulin-like growth factor 1 receptor) up-regulates the activity of SHC1 by binding.
  Evidence (PMID 7541045; in vitro): In our present work, we show that both IRS-1 and SHC interact directly with the juxtamembrane region of the IGFIR in a phosphotyrosine-dependent manner.  We propose a model in which IGFIR autophosphorylation of Tyr-950 forms a direct binding site for the amino-terminal receptor binding domains of SHC and IRS-1. This interaction is presumed to facilitate tyrosine phosphorylation of SHC on Tyr-317 leading to GRB2/SOS interaction
10. IL2RB (Interleukin-2 receptor subunit beta) up-regulates SHC1 by binding.
  Evidence (PMID 24737791; Homo sapiens, T-lymphocyte, leukemia cell, lymphoma cell): The signaling mechanism utilizes an adaptor protein, shc, which binds to a phosphotyrosine residue on the il-2/15r?, Resulting in activation of grb2 and onto akt via the shc-grb2-gab2-pi3k-akt signaling pathway to increase cell proliferation and/or survival
11. IL6ST (Interleukin-6 receptor subunit beta) up-regulates SHC1 by binding.
  Evidence (PMID 9126968; Homo sapiens): Shc mediates IL-6 signaling by interacting with gp130 and Jak2 kinase.
12. INSR (Insulin receptor) up-regulates SHC1 by binding.
  Evidence (PMID 11075717; Homo sapiens): The npxy motif around 960-tyr residue of the insulin receptor binds to the n-terminal ptb domain of shc.
13. NTRK1 (High affinity nerve growth factor receptor) up-regulates SHC1 by binding.
  Evidence (PMID 10708759; Homo sapiens, neuron): Autophosphorylated trka binds directly to plc?, Abl, and shc.
14. NTRK3 (NT-3 growth factor receptor) up-regulates SHC1 by binding.
  Evidence (PMID 10092678; Homo sapiens, neuron): We demonstrate that the phosphotyrosine binding domain of frs-2 directly binds the trk receptors at the same phosphotyrosine residue that binds the signaling adapter shc, suggesting a model in which competitive binding between frs-2 and shc regulates differentiation versus proliferation.
15. RET (Proto-oncogene tyrosine-protein kinase receptor Ret) up-regulates SHC1 by binding.
  Evidence (PMID 8183561; Homo sapiens): We have shown that the sh2 domain of the adaptor protein shc coimmunoprecipitates with all the ret.
16. TEK (Angiopoietin-1 receptor) up-regulates the activity of SHC1 by binding; regulator modified by phosphorylation:Tyr1102.
  Evidence (PMID 14665640; Homo sapiens): Our results identified a novel interaction between Tie2 with the adapter molecule ShcA and suggested that this interaction may play a role in the regulation of migration and three-dimensional organization of endothelial cells induced by angiopoietin-1. Furthermore, Tyr-1101 of Tie2 was identified as the primary binding site for the SH2 domain of ShcA.
17. ALK (ALK tyrosine kinase receptor) up-regulates SHC1 by phosphorylation.
  Evidence (PMID 12185581; Homo sapiens, lymphoma cell): Anaplastic lymphoma kinase (alk), which turned out to be one of these phosphoproteins, was constitutively activated and associated with the ptb domain of shcc in three neuroblastoma cells. In vitro kinase assay revealed that shcc is a potent substrate of the activated alk kinase. The alk gene locus was significantly amplified in both of these cell lines, suggesting that gene amplification leads to constitutive activation of the alk kinase, which results in hyperphosphorylation of shcc.
18. FLT3 (Receptor-type tyrosine-protein kinase FLT3) up-regulates the activity of SHC1 by phosphorylation at Tyr349 (EEPPDHQyYNDFPGK), Tyr427 (ELFDDPSyVNVQNLD), Tyr350 (EPPDHQYyNDFPGKE).
  Evidence (PMID 10482988; Homo sapiens): Intracellular FLT3 signaling involves tyrosine phosphorylation of several cytoplasmic proteins including SHC. We have found that upon FLT3 activation SHC phosphorylation occurs at tyrosine 239/240 and 313.
  Evidence (PMID 15769897; Mus musculus, 32D cell): we observed constitutive activation of Erk-1 and Erk-2, Akt, and of Shc by both Flt3-ITD and Flt3-D835Y
19. FYN (Tyrosine-protein kinase Fyn) up-regulates SHC1 by phosphorylation at Tyr349 (EEPPDHQyYNDFPGK), Tyr350 (EPPDHQYyNDFPGKE), Tyr427 (ELFDDPSyVNVQNLD).
  Evidence (PMID 9710204; Homo sapiens, T-lymphocyte): Syk and zap-70 were able to phosphorylate the y239 and y240 sites, and less efficiently the y317 site. Of the two potential grb2 binding sites (y239 and y317), y239 appears to play a greater role in recruiting sos through grb2.
  Evidence (PMID 9741627; Homo sapiens): Shc is subsequently phosphorylated at tyrosine 317 and recruits grb2
20. INSR (Insulin receptor) up-regulates the activity of SHC1 by phosphorylation at Tyr427 (ELFDDPSyVNVQNLD).
  Evidence (PMID 11075717): Insulin predominantly phosphorylates the Shc Tyr-317 residue. Phosphorylated Shc binds to Grb2 which forms a complex with Sos guanine nucleotide exchange factor for p21ras.
21. LCK (Tyrosine-protein kinase Lck) up-regulates the activity of SHC1 by phosphorylation at Tyr427 (ELFDDPSyVNVQNLD).
  Evidence (PMID 9710204; Homo sapiens, T-lymphocyte): We show that during TCR signaling, the tyrosines Y239, Y240 and Y317 of Shc are the primary sites of tyrosine phosphorylation. CD4/Lck-dependent tyrosine phosphorylation on Shc was markedly diminished when Y317 was mutated, suggesting a preference of Lck for the Y317 site. tyrosine phosphorylation of Shc may play a key role in T lymphocyte proliferation via interaction of phosphorylated Shc with downstream molecules involved in activation of Ras and Myc proteins
22. LTK (Leukocyte tyrosine kinase receptor) up-regulates SHC1 by phosphorylation.
  Evidence (PMID 9223670; Homo sapiens, neuron): Recently, we demonstrated that ltk utilizes shc and irs-1 as two major substrates and while both equally activate the ras pathway, only irs-1 suppresses apoptosis of hematopoietic cells.
23. PDGFRB (Platelet-derived growth factor receptor beta) up-regulates SHC1 by phosphorylation.
  Evidence (PMID 8195171; Homo sapiens): In this study, we have characterized the interaction between the pdgf beta-receptor and shc. multiple autophosphorylation sites in the pdgf beta-receptor are responsible for the binding of shc.
24. PRKCA (Protein kinase C alpha type) up-regulates the activity of SHC1 by phosphorylation at Ser139 (EEWTRHGsFVNKPTR).
  Evidence (PMID 12052829; Mus musculus, NIH-3T3 cell): Among them, Ser(29) in p52(Shc) (equivalent to Ser(138) in p66(Shc)) was phosphorylated only after TPA stimulation. Phosphorylation of this site together with the intact phosphotyrosine-binding domain was essential for ShcA binding to the protein-tyrosine phosphatase PTP-PEST. TPA-induced ShcA phosphorylation at this site (and hence, its association with PTP-PEST) was inhibited by a protein kinase C-specific inhibitor and was induced by overexpression of constitutively active mutants of protein kinase Calpha, -epsilon, and -delta isoforms.
25. PRKCD (Protein kinase C delta type) up-regulates SHC1 by phosphorylation at Ser139 (EEWTRHGsFVNKPTR).
  Evidence (PMID 16963224; Homo sapiens; The effect has been demonstrated using P29353-2): Pkc delta phosphorylates p52shca at ser29 to regulate erk activation in response to h2o2.
26. PRKCE (Protein kinase C epsilon type) up-regulates the activity of SHC1 by phosphorylation at Ser139 (EEWTRHGsFVNKPTR).
  Evidence (PMID 12052829; Mus musculus, NIH-3T3 cell): Among them, Ser(29) in p52(Shc) (equivalent to Ser(138) in p66(Shc)) was phosphorylated only after TPA stimulation. Phosphorylation of this site together with the intact phosphotyrosine-binding domain was essential for ShcA binding to the protein-tyrosine phosphatase PTP-PEST. TPA-induced ShcA phosphorylation at this site (and hence, its association with PTP-PEST) was inhibited by a protein kinase C-specific inhibitor and was induced by overexpression of constitutively active mutants of protein kinase Calpha, -epsilon, and -delta isoforms.
27. PTK2 (Focal adhesion kinase 1) up-regulates the activity of SHC1 by phosphorylation at Tyr427 (ELFDDPSyVNVQNLD).
  Evidence (PMID 9566877; Homo sapiens): In vitro, FAK directly phosphorylated Shc Tyr-317 to promote Grb2 binding. FAK can associate and directly phosphorylate Shc at Tyr-317 to promote Grb2 binding and low-level signaling to ERK2.
28. SRC (Proto-oncogene tyrosine-protein kinase Src) up-regulates the activity of SHC1 by phosphorylation at Tyr350 (EPPDHQYyNDFPGKE), Tyr349 (EEPPDHQyYNDFPGK).
  Evidence (PMID 8939605; Homo sapiens): Here, we report the identification of two major and novel Shc tyrosine phosphorylation sites, Y239 and Y240. Y239/240 are co-ordinately phosphorylated by the src protein-tyrosine kinase in vitro, and in response to epidermal growth factor stimulation or in v-src-transformed cells in vivo. phosphorylation of y317 has been implicated in grb2 binding and activation of the ras pathway.
29. SYK (Tyrosine-protein kinase SYK) up-regulates SHC1 by phosphorylation at Tyr350 (EPPDHQYyNDFPGKE), Tyr349 (EEPPDHQyYNDFPGK), Tyr427 (ELFDDPSyVNVQNLD).
  Evidence (PMID 9710204; Homo sapiens, T-lymphocyte): The syk-family kinases (syk and zap-70) were able to phosphorylate the y239 and y240 sites, and less efficiently the y317 site on sch1 (iso2).
30. TGFBR1 (TGF-beta receptor type-1) up-regulates SHC1 by phosphorylation.
  Evidence (PMID 17673906; Mus musculus, 3T3-Swiss albino cell): We now report that upon TGF-_ stimulation, T_RI phosphorylates ShcA on serine and, to a lesser degree, on tyrosine to activate Erk MAP kinases.
31. ZAP70 (Tyrosine-protein kinase ZAP-70) up-regulates SHC1 by phosphorylation at Tyr427 (ELFDDPSyVNVQNLD), Tyr349 (EEPPDHQyYNDFPGK), Tyr350 (EPPDHQYyNDFPGKE).
  Evidence (PMID 9710204; Homo sapiens, T-lymphocyte): The syk-family kinases (syk and zap-70) were able to phosphorylate the y239 and y240 sites, and less efficiently the y317 site on shc1 (iso2).
32. KDR (Vascular endothelial growth factor receptor 2) up-regulates the activity of SHC1 by relocalization; regulator modified by phosphorylation:Tyr1175.
  Evidence (PMID 9405464; Sus scrofa domesticus, porcine aortic endothelial cell; VEGF pathway): In a similar fashion, KDR associates with Grb2 and Nck in a ligand-dependent fashion, suggesting Shc, Grb2, and Nck as potential candidates involved in the regulation of endothelial function.
33. PTPN12 (Tyrosine-protein phosphatase non-receptor type 12) down-regulates SHC1 by dephosphorylation at Tyr349 (EEPPDHQyYNDFPGK), Tyr350 (EPPDHQYyNDFPGKE).
  Evidence (PMID 8939605; Homo sapiens): The shc adaptor protein is highly phosphorylated at conserved, twin tyrosine residues (y239/240) that mediate protein-protein interactions.
34. PTPN2 (Tyrosine-protein phosphatase non-receptor type 2) down-regulates the activity of SHC1 by dephosphorylation at Tyr349 (EEPPDHQyYNDFPGK).
  Evidence (PMID 9488479; Homo sapiens): However, TC45 inhibited the EGF-induced association of p52Shc with Grb2, which was attributed to the ability of the PTP to recognize specifically p52Shc phosphorylated on Y239. These results indicate that TC45 recognizes not only selected substrates in a cellular context but also specific sites within substrates and thus may regulate discrete signaling events.
35. PTPRG (Receptor-type tyrosine-protein phosphatase gamma) down-regulates the activity of SHC1 by dephosphorylation at Tyr350 (EPPDHQYyNDFPGKE), Tyr349 (EEPPDHQyYNDFPGK).
  Evidence (PMID 25624455; in vitro): PTPRG activation by the P1-WD peptide affected the tyrosine phosphorylation of several signaling molecules. Data analysis identified 31 molecules whose phosphorylation was modified in a statistically significant manner (Table I). inhibition of ABL1, BMX, BTK, DAB1, ITGB1, JAK2, KDR, KIT, LIMK1, MET, PDGFRB, SHC1, and VCL correlates with tyrosine dephosphorylation. In contrast, SRC inhibition correlates with hyperphosphorylation of the inhibitory Tyr530 residue and with dephosphorylation of the activatory Tyr419. Moreover, CDK2 and CTTN inhibition correlates with a hyperphosphorylation of the inhibitory Tyr15 and Tyr470, respectively. In contrast, a subgroup of 13 proteins, including BLNK, DOK2, ERBB2, GRIN2B, INSR, PDGFRA, PRKCD, PXN, STAT1, STAT2, STAT3, STAT5A, and ZAP70, appears to be activated by PTPRG activity.
36. FLT4 (Vascular endothelial growth factor receptor 3) acts, with unknown effect, on SHC1 by phosphorylation at Tyr350 (EPPDHQYyNDFPGKE), Tyr349 (EEPPDHQyYNDFPGK), Tyr427 (ELFDDPSyVNVQNLD).
  Evidence (PMID 9927207; Homo sapiens): We have investigated which of the shc tyrosine residues are targeted by the vegfr3/ flt4 kinase and the role of the shc ptb and sh2 domains in this process. Our results show that y239/ y240 and y313 are simultaneously phosphorylated by the kinase, creating grb2 binding sites.
37. PRKCD (Protein kinase C delta type) acts, with unknown effect, on SHC1 by phosphorylation at Ser28 (LEEGASGsTPPEELP).
  Evidence (PMID 16963224; Homo sapiens): Activated pkc delta was able to phosphorylate shca at ser29, as determined by mass spectrometry.